# Secondary Metabolites: Leucine Biosynthesis (SMP0000996, PW000980)

Organism: Escherichia coli
Category: Metabolite Pathway / Metabolic

## Description
Leucine biosynthesis involves a five-step conversion process starting with a 3-methyl-2-oxovaleric acid interacting with acetyl-CoA and a water molecule through a 2-isopropylmalate synthase resulting in Coenzyme A, hydrogen Ion and 2-isopropylmalic acid. The latter compound reacts with isopropylmalate isomerase which dehydrates the compound resulting in a Isopropylmaleate. This compound reacts with water through a isopropylmalate isomerase resulting in 3-isopropylmalate. This compound interacts with a NAD-driven D-malate / 3-isopropylmalate dehydrogenase results in 2-isopropyl-3-oxosuccinate. This compound interacts spontaneously with hydrogen resulting in the release of carbon dioxide and ketoleucine. Ketoleucine interacts in a reversible reaction with L-glutamic acid through a branched-chain amino-acid aminotransferase resulting in Oxoglutaric acid and L-leucine. 2-isopropylmalate synthase and terminal transaminase TyrB can both be suppressed by leucine. 2-keto-isovalerate and tyrosine can both inhibit the TyrB, which lead to absence of IlvE activity. Without IlvE activity, 2-ketoisocaproate could not convert to leucine since branched-chain amino-acid aminotransferase (IlvE) is the only enzyme to facilitate the reaction.

## Reactions
1. Water + 3-Methyl-2-oxovaleric acid + Acetyl-CoA => Coenzyme A + Hydrogen Ion + 2-Isopropylmalic acid; catalyst: 2-isopropylmalate synthase (leuA); EC 2.3.3.13
2. 2-Isopropylmalic acid => Water + Isopropylmaleate; catalyst: isopropylmalate isomerase (leuC, leuD); EC 4.2.1.33
3. Water + Isopropylmaleate => 3-Isopropylmalate; catalyst: isopropylmalate isomerase (leuC, leuD)
4. 3-Isopropylmalate + NAD => NADH + Hydrogen Ion + 2-Isopropyl-3-oxosuccinate; catalyst: 3-isopropylmalate dehydrogenase (leuB), D-malate dehydrogenase [decarboxylating] (dmlA); EC 1.1.1.85
5. Hydrogen Ion + 2-Isopropyl-3-oxosuccinate => Carbon dioxide + Ketoleucine; spontaneous
6. L-Glutamic acid + Ketoleucine => Oxoglutaric acid + L-Leucine; catalyst: branched-chain amino-acid aminotransferase (ilvE), tyrosine aminotransferase (tyrB); EC 2.6.1.42

## Linked pathways
Isoleucine Biosynthesis (SMP0000838) via 3-Methyl-2-oxovaleric acid

## Proteins
Branched-chain-amino-acid aminotransferase (ilvE, P0AB80); 3-isopropylmalate dehydrogenase (leuB, P30125); 3-isopropylmalate dehydratase small subunit (leuD, P30126); 2-isopropylmalate synthase (leuA, P09151); 3-isopropylmalate dehydratase large subunit (leuC, P0A6A6); Aromatic-amino-acid aminotransferase (tyrB, P04693); D-malate dehydrogenase [decarboxylating] (dmlA, P76251)

## Metabolites
2-Isopropyl-3-oxosuccinate; 2-Isopropylmalic acid; 3-Isopropylmalate; 3-Methyl-2-oxovaleric acid; Acetyl-CoA; Carbon dioxide; Coenzyme A; Hydrogen Ion; Isopropylmaleate; Ketoleucine; L-Glutamic acid; L-Leucine; NAD; NADH; Oxoglutaric acid; Water

## References
PMID 13959618, PMID 1630901, PMID 9278503, PMID 16738553, PMID 2124684, PMID 9003442, PMID 8875643, PMID 9086278, PMID 9097040, PMID 3897211, PMID 392469, PMID 3550695, PMID 3521591, PMID 3907634, PMID 3308851